# beta-Hydroxy-L-tyrosyl-[pcp] <=> beta-Keto-L-tyrosyl-[pcp]
KEGG reaction R06753

## Equation
beta-Hydroxy-L-tyrosyl-[pcp] <=> beta-Keto-L-tyrosyl-[pcp]

## Compounds
  beta-Hydroxy-L-tyrosyl-[pcp] (C12462, C9H10NO3SR)
  beta-Keto-L-tyrosyl-[pcp] (C12463, C9H8NO3SR)

## Substrate-product pairs
  beta-Hydroxy-L-tyrosyl-[pcp] / beta-Keto-L-tyrosyl-[pcp] (RC01681)

## Pathways
  Novobiocin biosynthesis (map00401)
  Metabolic pathways (map01100)
  Biosynthesis of secondary metabolites (map01110)

## Orthologs
  novobiocin biosynthesis protein NovJ (novJ, K12703)
  novobiocin biosynthesis protein NovK (novK, K12704)

## Comment
  3-ketoacyl reductase, NovJ CloJ CouJ
  reductase, NovK CloK CouK
